# Phospho-2-dehydro-3-deoxyheptonate aldolase, Tyr-sensitive (aroF, PA1750); also called 3-deoxy-D-arabino-heptulosonate 7-phosphate synthase, DAHP synthase, Phospho-2-keto-3-deoxyheptonate aldolase

Organism: Pseudomonas aeruginosa PAO1
General function: Involved in catalytic activity
Specific function: Stereospecific condensation of phosphoenolpyruvate (PEP) and D-erythrose-4-phosphate (E4P) giving rise to 3-deoxy-D- arabino-heptulosonate-7-phosphate (DAHP)

## Pathways
Metabolic pathways (pae01100); Phenylalanine, tyrosine and tryptophan biosynthesis (pae00400)

## Metabolites
2-Dehydro-3-deoxy-D-arabino-heptonate 7-phosphate; 3-deoxy-D-arabino-heptulosonate-7-phosphate; D-Erythrose 4-phosphate; Inorganic phosphate; Phosphate; Phosphoenolpyruvic acid; Water

## Gene Ontology
Function: 3-deoxy-7-phosphoheptulonate synthase activity; catalytic activity; transferase activity; transferase activity, transferring alkyl or aryl (other than methyl) groups
Process: aromatic amino acid family biosynthetic process; biosynthetic process; cellular amino acid and derivative metabolic process; cellular amino acid biosynthetic process; cellular amino acid metabolic process; cellular metabolic process; metabolic process